TGFB signaling pathway in LC development and metastasis
TGF-β as Predictive Marker and Pharmacological Target in Lung Cancer Approach. Valeria Ramundo, et al. Cancers (Basel). 2023 Apr;15(8). PMC10136495, F2

TGF-β signaling pathway in LC development and metastasis.

Possible Homo sapiens genes, matched automatically to the figure's text: TGFBR1, RHO, MTOR, SNAI1, MMP2, MMP9, ZEB1, VEGFA, SOX2, NANOG, MYC, FOXP3, IL6
